forodesine
Bos taurus, Comparative Toxicogenomics Database, MeSH C113101

Interactions in context:
- forodesine inhibits the reaction [[PNP protein co-treated with Dithiothreitol co-treated with Inosine] results in increased reduction of arsenic acid] (PMID 12388830)
